zinc transporter, ZIP family
KEGG ortholog K07238
Symbol: TC.ZIP, zupT, ZRT3, ZIP2

Functional classification:
  KEGG Orthology (KO) > Brite Hierarchies > Protein families: signaling and cellular processes > Transporters
  Transporters > Other transporters > Electrochemical potential-driven transporters

Genes in model organisms:
  Saccharomyces cerevisiae (budding yeast): ZRT3
  Arabidopsis thaliana (thale cress): AT3G20870
  Escherichia coli K-12 MG1655: zupT
  Schizosaccharomyces pombe (fission yeast): zip2
  Oryza sativa japonica (Japanese rice): 4344407
  Mycobacterium tuberculosis H37Rv: Rv0318c
  Pseudomonas aeruginosa PAO1: PA4467

Cross-references:
  COG: COG0428
  TC: 2.A.5.5

References:
  MacDiarmid CW et al. Zinc transporters that regulate vacuolar zinc storage in Saccharomyces cerevisiae. EMBO J 19:2845-55 (2000) doi:10.1093/emboj/19.12.2845
  Boch A et al. Loss of Zhf and the tightly regulated zinc-uptake system SpZrt1 in Schizosaccharomyces pombe reveals the delicacy of cellular zinc balance. FEMS Yeast Res 8:883-96 (2008) doi:10.1111/j.1567-1364.2008.00414.x
  Grass G et al. The metal permease ZupT from Escherichia coli is a transporter with a broad substrate spectrum. J Bacteriol 187:1604-11 (2005) doi:10.1128/JB.187.5.1604-1611.2005
